Pathway figure: Second Gamma-Glutamylpolyamine Synthetase, GlnA2, Is Involved in Polyamine Catabolism in Streptomyces coelicolor
Paper: A Second Gamma-Glutamylpolyamine Synthetase, GlnA2, Is Involved in Polyamine Catabolism in Streptomyces coelicolor. Sergii Krysenko, et al. Int J Mol Sci. 2022 Apr;23(7):3752. PMC8998196, F1

Caption: Combined model of polyamine utilization pathways within prokaryotes and in S. coelicolor based on published studies [,,,,,,]. GGP, gamma-glutamylation pathway; AMTP, aminotransferase pathway; DOP, direct oxidation pathway; SPDP, spermine/spermidine dehydrogenase pathway; ACP, acetylation pathway. Dashed arrows represent predicted metabolic pathways. Enzymes in red: confirmed gamma-glutamylpolyamine synthetases in S. coelicolor. Proteins in blue: confirmed role in polyamine utilization in S. coelicolor. Proteins in grey: predicted role in polyamine utilization in S. coelicolor.
